Causal activity model. Organism: Homo sapiens.

1. guanyl-nucleotide exchange factor activity, enabled by PREB [direct assay: PMID 32358066]
   input: SAR1A [PMID 32358066]
   occurs in: endoplasmic reticulum exit site [PMID 27170179]
   part of: COPII vesicle coat assembly (part of endoplasmic reticulum to Golgi vesicle-mediated transport) [PMID 32358066]
   directly positively regulates (+) step 2 (SAR1A G protein activity) [direct assay: 32358066]
2. G protein activity, enabled by SAR1A [direct assay: PMID 32358066]
   input: SEC23A [PMID 32358066]; SEC23B [PMID 32358066]; SEC31A [PMID 32358066]
   occurs in: endoplasmic reticulum exit site [PMID 23433038]
   part of: COPII vesicle coat assembly (part of endoplasmic reticulum to Golgi vesicle-mediated transport) [PMID 23433038]

Gene products: PREB, SAR1A, SEC23A, SEC23B, SEC31A

Model: Coating step in COPII-mediated ER to Golgi transport - SAR1A (Human)